EC 3.1.30.1: Aspergillus nuclease S1 (BRENDA) (part 1 of 4)
Reaction: endonucleolytic cleavage to 5'-phosphomononucleotide and 5'-phosphooligonucleotide end-products
Class: Hydrolases > Acting on ester bonds > Endoribonucleases that are active with either ribo- or deoxyribonucleic acids and produce 5'-phosphomonoesters
Synonyms: DNase, endonuclease S1 (Aspergillus), single-stranded-nucleate endonuclease, deoxyribonuclease S1, single-strand endodeoxyribonuclease, single-stranded DNA specific endonuclease, single-strand-specific endodeoxyribonuclease, Aspergillus oryzae S1 nuclease, S1 nuclease, single-strand-specific nuclease, single-strand-specific S1 endonuclease, EC 3.1.4.21, Neurospora crassa single-strand specific endonuclease, Neurospora crassa nuclease, Neurospora crassa endonuclease, NcNase, mung bean endonuclease, mung bean nuclease I, mung bean nuclease, SC nuclease, wheat seedling nuclease, Bacillus subtilis deoxyribonuclease, single-strand-preferring nuclease (SSP nuclease), Pisum sativum endonuclease, KB endonuclease, rye germ nuclease, Schizosaccharomyces pombe endonuclease, P1 nuclease, Alteromonas BAL 31 nuclease, Physarum polycephalum nuclease, Ustilago maydis nuclease, Phage T4 endonuclease IV, single-strand-specific DNase, Deoxyribonuclease P1, Endonuclease P1, Endonuclease S1, P4, T7 endonuclease I, single strand preferring nuclease, SSPN, CEL I, S1, resolvase T7, T7 endo I, Rsn, Bh1, M1 nuclease, T7 endonuclease, nuclease S1, S1-nuclease, S1-type nuclease, plant S1-like nuclease, nuclease I, ENDO3, endonuclease 3, S1-like nuclease
KEGG pathways: Purine metabolism; Pyrimidine metabolism

Protein:
- Pisum sativum, Crotalus adamanteus, Aspergillus oryzae, Neurospora crassa, Escherichia coli, Homo sapiens, Mus musculus, Mustelus canis, Penicillium citrinum, Physarum polycephalum, Pseudoalteromonas espejiana, Triticum aestivum, Ustilago maydis, Vigna radiata var. radiata, Schizophyllum commune, Bacillus subtilis, Secale cereale, Schizosaccharomyces pombe, Escherichia phage T7, Oryza sativa, Basidiobolus haptosporus, Rhizopus stolonifer, Mesorhizobium loti [Naseem 1987, Stoynov 1997, Ando 1966, Sutton 1971, Vogt 1973, Godson 1973, Shishido 1975, Wiegand 1975, Harada 1975, Zechel 1977, Vogt 1980, Silber 1981, Lehman 1981, Oleson 1981, Shishido 1982, Shishido 1986, Martin 1986a, Reddy 1987, Oleson 1980, Ostrem 1990, Butour 1990, Gite 1992a, Gite 1992b, Demidov 1993, Gite 1993]
- further papers [Lee 1995, Gite 1995, Fraser 1980, Tal 1975, Fraser 1975, Laskowski 1980, Martin 1986b, Otto 1976, Tomkinson 1986, Wani 1979, Waterborg 1979, Wani 1981, Wang 1978, Cobianchi 1978, Przykorska 1980, Ikeda 1996, Volbeda 1991, Maekawa 1991, Romier 1998, Guan 2004, Hosseini 2002, Declais 2003, Schneider 2000, Desai 2003, Desai 2001a]
- further papers [Rangarajan 2001, Desai 2001b, Declais 2001, Freeman 2003, Till 2004, Pimkin 2006, Liu 2006, Maruyama 2005, Ren 2004, Guan 2005, Bochkov 2006, Tang 2006, Hong 2006, Sasaki 2007, Wang 2014, Li 2014, Guan 2014]
- Marburg strain; Bacillus subtilis, Bacillus subtilis Marburg / DSM 10 / ATCC 6051 [Shishido 1982]
- cv. Chinese Spring; Triticum aestivum [Blank 1989]
- isolated from colonial ascidium collected near Shikotan Island, Sea of Okhotsk, at a depth of 123 m; Penicillium melinii [Balabanova 2012]
- mung bean; Vigna radiata var. radiata, Vigna radiata [Lehman 1981, Till 2004]
- plasmid RK2 ParB protein; Escherichia coli [Johnson 1999]
- ENDO3 (Q8LDW6) (gene ENDO3); Arabidopsis thaliana [Lesniewicz 2013]
- P-4 (Q9NJY3); Leishmania pifanoi [Kar 2000]
- Q9LL59 (celery); Apium graveolens [Till 2004]

Reaction and mechanism:
- endonucleolytic cleavage to 5'-phosphomononucleotide and 5'-phosphooligonucleotide end-products (endonuclease I catalyzes the breakage of the P-O3' bond); Escherichia phage T7 [Liu 2006]

Natural substrates and products:
- ENDO3 is the only nuclease, of all members of the Arabidopsis S1-like nuclease family, that demonstrates activity characteristic of fungal S1-type nucleases and mung bean plant nuclease, i.e. it digests ssDNA under acidic pH and in the presence of Zn2+; Arabidopsis thaliana [Lesniewicz 2013]
- S1 nuclease hydrolyzes single-stranded DNA or RNA into 5'-phosphomononucleotide and 5'-phosphooligonucleotide; Aspergillus oryzae [Wang 2014]
- the enzyme is active on DNA and RNA, the enzyme endonucleolytically degrades ssDNA and RNA by 3'-5' mode to produce 5'-oligonucleotides and 5'-mononucleotides. It preferentially degrades poly(U), substrate specificity, overview; Penicillium melinii [Balabanova 2012]
- DNA + H2O -> 5'-phosphomononucleotides + 5'-phosphooligonucleotides; Pisum sativum, Crotalus adamanteus, Aspergillus oryzae, Neurospora crassa, Vigna radiata var. radiata, Bacillus subtilis, Mus musculus, Escherichia coli, Homo sapiens, Triticum aestivum, Physarum polycephalum, Ustilago maydis, Penicillium citrinum, Mustelus canis, Pseudoalteromonas espejiana, Bacillus subtilis Marburg / DSM 10 / ATCC 6051, Schizophyllum commune, Secale cereale, Schizosaccharomyces pombe [Naseem 1987, Stoynov 1997, Ando 1966, Sutton 1971, Vogt 1973, Godson 1973, Shishido 1975, Harada 1975, Zechel 1977, Vogt 1980, Silber 1981, Lehman 1981, Oleson 1981, Shishido 1982, Shishido 1986, Martin 1986a, Reddy 1987, Oleson 1980, Ostrem 1990, Butour 1990, Gite 1992a, Gite 1992b, Demidov 1993, Gite 1993, Lee 1995]
- DNA + H2O -> 5'-phosphomononucleotides + 5'-phosphooligonucleotides; further papers [Gite 1995, Fraser 1980, Tal 1975, Fraser 1975, Laskowski 1980, Martin 1986b, Blank 1989, Otto 1976, Tomkinson 1986, Wani 1979, Waterborg 1979, Wani 1981, Wang 1978, Cobianchi 1978, Przykorska 1980, Ikeda 1996, Volbeda 1991, Maekawa 1991, Romier 1998, Johnson 1999]
- DNA + H2O -> 5'-phosphomononucleotides + 5'-phosphooligonucleotides (75000 times more active on single-stranded than on native DNA); Aspergillus oryzae [Wiegand 1975]
- DNA + H2O -> 5'-phosphomononucleotides + 5'-phosphooligonucleotides (functional role in recombination and DNA repair in vivo); Aspergillus oryzae [Lehman 1981]
- DNA + H2O -> 5'-phosphomononucleotides + 5'-phosphooligonucleotides (native DNA hydrolysis probably by contaminating nuclease, its inactivation possible at 55°C); Neurospora crassa [Lehman 1981]
- DNA + H2O -> nicked DNA; Escherichia phage T7 [Declais 2001]
- DNA + H2O -> nicked DNA (T7 endonuclase I resolves four-way junctions by simultaeously introducing two nicks on the two continously stacked strands at sites 5' to the junction, also acts on a variety of DNA structures); Escherichia phage T7 [Guan 2004]
- DNA + H2O -> nicked DNA (resolving of DNA-four way junction); Escherichia phage T7 [Freeman 2003]
- DNA + H2O -> nicked DNA (resolving of four-way junction); Escherichia phage T7 [Declais 2003]
- heteroduplex DNA + H2O -> nicked DNA (cleavage of single base pair mismatches in heteroduplex DNA); Vigna radiata, Aspergillus oryzae, Apium graveolens [Till 2004]
- poly(U) + H2O -> ? (preferred substrate); Penicillium melinii [Balabanova 2012]
- RNA + H2O -> 5'-phosphomononucleotides + 5'-phosphooligonucleotides; Aspergillus oryzae, Vigna radiata var. radiata, Neurospora crassa, Mus musculus, Triticum aestivum, Physarum polycephalum, Ustilago maydis, Penicillium citrinum, Schizophyllum commune, Schizosaccharomyces pombe [Vogt 1973, Harada 1975, Zechel 1977, Vogt 1980, Lehman 1981, Shishido 1982, Gite 1992a, Gite 1992b, Gite 1995, Fraser 1980, Tal 1975, Fraser 1975, Martin 1986b, Blank 1989, Tomkinson 1986, Ikeda 1996, Volbeda 1991, Maekawa 1991, Romier 1998]
- RNA + H2O -> 5'-phosphomononucleotides + 5'-phosphooligonucleotides (5fold more activity on DNA than RNA); Aspergillus oryzae [Lehman 1981]
- RNA + H2O -> fragments of RNA; Aspergillus oryzae, Rhizopus stolonifer, Basidiobolus haptosporus [Schneider 2000, Desai 2003, Rangarajan 2001, Desai 2001b]
- ssDNA + H2O -> fragments of ssDNA; Oryza sativa, Aspergillus oryzae, Basidiobolus haptosporus, Rhizopus stolonifer [Hosseini 2002, Desai 2003, Desai 2001a, Rangarajan 2001, Desai 2001b]

Substrates and products:
- T7 endonuclease I is a multifunctional enzyme. The whole enzyme can efficiently resolve four-way junctions and branched DNA produced during phage proliferation. A single catalytic domain of the junction-resolving enzyme T7 endonuclease I is a non-specific nicking endonuclease; Escherichia phage T7 [Guan 2005]
- development of a sensitive and facile assay method using polycytosine oligonucleotide-templated silver nanoclusters, i.e. dC12-Ag NCs, as substrate, determination through the change in the fluorescence of the substrate. Polycytosine oligonucleotide can function as both the template for the stabilization of templated silver nanoclusters and the substrate of the S1 nuclease. Polycytosine oligonucleotide is degraded to mono- or oligonucleotide fragments; Aspergillus oryzae [Wang 2014]
- the enzyme cleaves human genomic DNA from the genome of K562 or HEK-293 cells at targeted sites by combining S1 nuclease with two strands of pseudo-complementary peptide nucleic acid, DNA fragment preparation, overview; Aspergillus oryzae [Li 2014]
- 2'-AMP + H2O -> adenosine + phosphate; Aspergillus oryzae [Oleson 1981, Oleson 1980]
- 3'-AMP + H2O -> adenosine + phosphate; Aspergillus oryzae, Vigna radiata var. radiata, Penicillium citrinum, Secale cereale, Basidiobolus haptosporus [Oleson 1981, Shishido 1982, Shishido 1986, Oleson 1980, Gite 1992a, Gite 1992b, Gite 1995, Laskowski 1980, Przykorska 1980, Desai 2001b]
- 3'-CMP + H2O -> cytosine + phosphate; Aspergillus oryzae, Vigna radiata var. radiata, Penicillium citrinum [Oleson 1981, Shishido 1982, Shishido 1986, Oleson 1980]
- 3'-dAMP + H2O -> 3'-deoxyadenosine + phosphate; Aspergillus oryzae, Vigna radiata var. radiata [Oleson 1981, Shishido 1982, Oleson 1980]
- 3'-dAMP + H2O -> 3'-deoxyadenosine + phosphate (only little activity); Aspergillus oryzae [Shishido 1986]
- 3'-dCMP + H2O -> deoxycytosine + phosphate; Aspergillus oryzae, Vigna radiata var. radiata [Oleson 1981, Shishido 1982]
- 3'-dGMP + H2O -> deoxyguanosine + phosphate; Aspergillus oryzae, Vigna radiata var. radiata [Oleson 1981, Shishido 1982]
- 3'-dTMP + H2O -> deoxythymidine + phosphate; Aspergillus oryzae, Vigna radiata var. radiata [Oleson 1981, Shishido 1982, Oleson 1980]
- 3'-GMP + H2O -> guanosine + phosphate; Aspergillus oryzae, Vigna radiata var. radiata, Penicillium citrinum [Oleson 1981, Shishido 1982, Shishido 1986, Oleson 1980]
- 3'-UMP + H2O -> uridine + phosphate; Aspergillus oryzae, Vigna radiata var. radiata, Penicillium citrinum [Oleson 1981, Shishido 1982, Oleson 1980]
- adenosine 3',5'-bisphosphate + H2O -> 5'-AMP + phosphate; Aspergillus oryzae [Oleson 1981, Oleson 1980]
- adenosine 3'-diphosphate 5'-phosphate -> 5'-AMP + diphosphate; Aspergillus oryzae [Oleson 1981]
- ApA + H2O -> adenosine + AMP; Aspergillus oryzae [Oleson 1981]
- bis(p-nitrophenyl)phosphate + H2O -> p-nitrophenol + phosphate (almost no hydrolysis); Aspergillus oryzae [Ando 1966]
- denatured DNA + H2O -> ?; Aspergillus oryzae, Homo sapiens [Butour 1990, Wang 1978]
- deoxythymidine 3',5'-bisphosphate -> 5'-dTMP + phosphate; Aspergillus oryzae [Oleson 1981]
- DNA + H2O -> 5'-phosphomononucleotides + 5'-phosphooligonucleotides (at acidic pH the enzyme is 25times more active on single-stranded DNA than on double-stranded DNA and 3times more active on single-stranded DNA than on single-stranded RNA. At neutral pH the RNase activity exceeds the DNase activity. The enzyme nicks supercoiled RF-I plasmid DNA and rapidly cuts the phosphodiester bond across from the nick in the resultant relaxed RF-II plasmid DNA.); Mesorhizobium loti [Pimkin 2006]
- DNA + H2O -> ?; Aspergillus oryzae [Bochkov 2006, Tang 2006, Sasaki 2007]
- dsDNA + H2O -> 5'-phosphomononucleotides + 5'-phosphooligonucleotides; Aspergillus oryzae, Vigna radiata var. radiata, Mus musculus, Homo sapiens, Neurospora crassa, Schizophyllum commune, Schizosaccharomyces pombe [Vogt 1980, Shishido 1982, Butour 1990, Martin 1986b, Tomkinson 1986, Wang 1978, Ikeda 1996]
- dsDNA + H2O -> 5'-phosphomononucleotides + 5'-phosphooligonucleotides (15-20fold higher activity on single-stranded than native DNA); Pisum sativum [Wani 1979]
- dsDNA + H2O -> 5'-phosphomononucleotides + 5'-phosphooligonucleotides (activity on locally altered structures of native DNA like bleomycin-treated DNA, superhelical, depurinated or UV-irradiated DNA); Aspergillus oryzae, Pseudoalteromonas espejiana [Shishido 1975, Wiegand 1975, Shishido 1982]
- dsDNA + H2O -> 5'-phosphomononucleotides + 5'-phosphooligonucleotides (cleavage of phage PM2 superhelical DNA to relaxed, nicked-circular form and unit length linear form molecules); Pisum sativum, Secale cereale [Wani 1981, Przykorska 1980]
- dsDNA + H2O -> 5'-phosphomononucleotides + 5'-phosphooligonucleotides (higher rate of hydrolysis of alkylated and depurinated dsDNA than native DNA); Pisum sativum [Naseem 1987]
- dsDNA + H2O -> 5'-phosphomononucleotides + 5'-phosphooligonucleotides (low activity in comparision with ssDNA); Aspergillus oryzae [Godson 1973]
- dsDNA + H2O -> 5'-phosphomononucleotides + 5'-phosphooligonucleotides (only 2% of activity on ssDNA); Bacillus subtilis, Bacillus subtilis Marburg / DSM 10 / ATCC 6051 [Shishido 1982]
- dsDNA + H2O -> 5'-phosphomononucleotides + 5'-phosphooligonucleotides (probably exonucleolytic cleavage, acting on linear, but not circular dsDNA); Neurospora crassa [Fraser 1975]
- dsDNA + H2O -> 5'-phosphomononucleotides + 5'-phosphooligonucleotides (product: after introduction of nicks and double-strand scissions liberation of 5'-phosphomononucleotides and 5'-phosphooligonucleotides from the newly created termini); Vigna radiata var. radiata [Laskowski 1980]
- dsDNA + H2O -> 5'-phosphomononucleotides + 5'-phosphooligonucleotides (sequence selective cleavage); Aspergillus oryzae [Demidov 1993]
- dsDNA + H2O -> 5'-phosphomononucleotides + 5'-phosphooligonucleotides (single-strand-specific activity on Bluescript II KS+ supercoiled DNA is inherent property of snake venom exonuclease); Crotalus adamanteus [Stoynov 1997]
- duplex deoxyadenosine-deoxythymine homopolymer + H2O -> 5'-dAMP + 5'-TMP + 5'-phosphooligonucleotides; Pisum sativum [Wani 1981]
- platinum-DNA complexes + H2O -> 5'-phosphomononucleotides + platinum (native, denaturated and renaturated platinum-DNA complexes, use of several platinum compounds like diamminedichloroplatinum(II)); Aspergillus oryzae [Butour 1990]
- polyA + H2O -> fragments of polyA; Basidiobolus haptosporus [Desai 2001a]
- polyadenylic acid + H2O -> 5'-AMP + 5'-phosphooligonucleotides; Aspergillus oryzae, Penicillium citrinum, Secale cereale [Vogt 1973, Shishido 1982, Przykorska 1980]
- polyadenylic acid + H2O -> 5'-AMP + 5'-phosphooligonucleotides (only 5% of activity with denaturated DNA at pH 4.6, 0.05 M NaCl and 45°C, at pH 6.4 50% of activity in comparision with DNA); Aspergillus oryzae [Shishido 1982]
- polycytosylic acid + H2O -> 5'-CMP + 5'-phosphooligonucleotides; Aspergillus oryzae, Penicillium citrinum [Vogt 1973, Shishido 1982]
- polycytosylic acid + H2O -> 5'-CMP + 5'-phosphooligonucleotides (only 5% of activity with denaturated DNA at pH 4.6, 0.05 M NaCl and 45°C, at pH 6.4 50% of activity in comparision with DNA); Aspergillus oryzae [Shishido 1982]
- polycytosylic acid + H2O -> 5'-CMP + 5'-phosphooligonucleotides (only small degradation); Secale cereale [Przykorska 1980]
- polydeoxyadenylic acid + H2O -> 5'-dAMP + 5'-phosphooligonucleotides; Homo sapiens [Wang 1978]
- polydeoxyadenylic acid + H2O -> 5'-dAMP + 5'-phosphooligonucleotides (more slowly, but significant hydrolysis in comparision with denaturated DNA); Pisum sativum [Wani 1981]
- polydeoxycytosylic acid + H2O -> 5'-dCMP + 5'-phosphooligonucleotides (only little degradation); Homo sapiens [Wang 1978]
- polydeoxyguanylic acid + H2O -> 5'-dGMP + 5'-phosphooligonucleotides; Homo sapiens [Wang 1978]
- polydeoxyguanylic acid + H2O -> 5'-dGMP + 5'-phosphooligonucleotides (only little degradation, no degradation in the presence of Ca2+); Pisum sativum [Wani 1981]
- polydeoxythymidylic acid + H2O -> 5'-dTMP + 5'-phosphooligonucleotides; Pisum sativum, Homo sapiens [Wani 1981, Wang 1978]
- polyguanylic acid + H2O -> 5'-GMP + 5'-phosphooligonucleotides; Aspergillus oryzae [Vogt 1973]
- polyguanylic acid + H2O -> 5'-GMP + 5'-phosphooligonucleotides (only 5% of activity with denaturated DNA at pH 4.6, 0.05 M NaCl and 45°C); Aspergillus oryzae [Shishido 1982]
- polyguanylic acid + H2O -> 5'-GMP + 5'-phosphooligonucleotides (only small degradation); Secale cereale [Przykorska 1980]
- polyinosinic acid + H2O -> 5'-IMP + 5'-phosphooligonucleotides; Penicillium citrinum [Shishido 1982]
- polyU + H2O -> fragments of polyU; Basidiobolus haptosporus [Desai 2001a]
- polyuridylic acid + H2O -> 5'-UMP + 5'-phosphooligonucleotides; Aspergillus oryzae, Homo sapiens, Penicillium citrinum, Secale cereale [Vogt 1973, Shishido 1982, Przykorska 1980]
- polyuridylic acid + H2O -> 5'-UMP + 5'-phosphooligonucleotides (80% of activity with polydeoxythymidylic acid as substrate); Homo sapiens [Wang 1978]
- polyuridylic acid + H2O -> 5'-UMP + 5'-phosphooligonucleotides (activity comparable with denaturated DNA at pH 4.6, 0.05 M NaCl and 45°C); Aspergillus oryzae [Shishido 1982]
- RNA + H2O -> 5'-mononucleotides (AMP-preferential endoexonuclease); Basidiobolus haptosporus [Desai 2001a]
- RNA + H2O -> 5'-phosphomononucleotides + 5'-phosphooligonucleotides; Aspergillus oryzae [Lehman 1981]
- RNA + H2O -> 5'-phosphomononucleotides + 5'-phosphooligonucleotides (product: mainly 5'-phosphodi- and trinucleotides, at long incubation time more than 90% 5'-phosphomononucleotides); Neurospora crassa [Lehman 1981]
- RNA + H2O -> ?; Aspergillus oryzae [Bochkov 2006, Tang 2006, Sasaki 2007]
- ssDNA + H2O -> 5'-phosphomononucleotides + 5'-phosphooligonucleotides; Pisum sativum, Aspergillus oryzae, Vigna radiata var. radiata, Bacillus subtilis, Homo sapiens, Triticum aestivum, Neurospora crassa, Physarum polycephalum, Ustilago maydis, Penicillium citrinum, Pseudoalteromonas espejiana, Bacillus subtilis Marburg / DSM 10 / ATCC 6051, Schizophyllum commune, Mus musculus, Secale cereale, Schizosaccharomyces pombe, Escherichia coli, Escherichia phage T7 [Naseem 1987, Godson 1973, Zechel 1977, Vogt 1980, Lehman 1981, Shishido 1982, Shishido 1986, Martin 1986a, Reddy 1987, Oleson 1980, Ostrem 1990, Butour 1990, Gite 1992a, Gite 1992b, Gite 1993, Lee 1995, Gite 1995, Fraser 1980, Fraser 1975, Laskowski 1980, Martin 1986b, Blank 1989, Otto 1976, Wani 1979, Cobianchi 1978]
- ssDNA + H2O -> 5'-phosphomononucleotides + 5'-phosphooligonucleotides; further papers [Przykorska 1980, Ikeda 1996, Volbeda 1991, Maekawa 1991, Romier 1998, Johnson 1999, Maruyama 2005]
- ssDNA + H2O -> 5'-phosphomononucleotides + 5'-phosphooligonucleotides (15 times more active towards thermally denaturated than native DNA); Mustelus canis [Shishido 1982]
- ssDNA + H2O -> 5'-phosphomononucleotides + 5'-phosphooligonucleotides (heat denaturated, 100°C, 5-15 min); Aspergillus oryzae, Mus musculus, Pisum sativum [Ando 1966, Vogt 1973, Tomkinson 1986, Wani 1981]
- ssDNA + H2O -> 5'-phosphomononucleotides + 5'-phosphooligonucleotides (mouse and guinea-pig satellite DNA); Aspergillus oryzae [Sutton 1971]
- ssDNA + H2O -> 5'-phosphomononucleotides + 5'-phosphooligonucleotides (no cleavage at single-base mismatches); Neurospora crassa, Aspergillus oryzae [Silber 1981]
- ssDNA + H2O -> 5'-phosphomononucleotides + 5'-phosphooligonucleotides (product: from 5'-phosphomononucleotides to at least 5'-phosphoheptanucleotides); Vigna radiata var. radiata [Shishido 1982]
- ssDNA + H2O -> 5'-phosphomononucleotides + 5'-phosphooligonucleotides (product: mainly 5'-phosphodi- and trinucleotides, at long incubation time more than 90% 5'-phosphomononucleotides); Neurospora crassa [Lehman 1981]
- ssDNA + H2O -> 5'-phosphomononucleotides + 5'-phosphooligonucleotides (product: mainly 5'-phosphooligonucleotides with 5-10 residues); Mus musculus [Shishido 1982]
- ssDNA + H2O -> 5'-phosphomononucleotides + 5'-phosphooligonucleotides (product: no detectable 5'-phospho mononucleotides, most 5'-phospho tetranucleotides); Homo sapiens [Wang 1978]
- ssDNA + H2O -> 5'-phosphomononucleotides + 5'-phosphooligonucleotides (specificity for phosphodiester bonds adjoining deoxycytidine; product: 5'-phosphooligonucleotides with average chain lengh of about 50); Escherichia coli [Shishido 1982]
- ssDNA + H2O -> fragments of ssDNA (P4 also has exonuclease and phosphomonoesterase activity); Leishmania pifanoi [Kar 2000]
- tRNA + H2O -> 5'-phosphomononucleotides + 5'-phosphooligonucleotides; Neurospora crassa [Lehman 1981]
- tRNA + H2O -> 5'-phosphomononucleotides + 5'-phosphooligonucleotides (hydrolysis of nonhydrogen-bonded loops); Aspergillus oryzae [Lehman 1981]
- tRNA + H2O -> 5'-phosphomononucleotides + 5'-phosphooligonucleotides (in the anticodon region); Aspergillus oryzae [Harada 1975]
- tRNA + H2O -> 5'-phosphomononucleotides + 5'-phosphooligonucleotides (preference for anticodon and 3'-terminal regions); Neurospora crassa [Tal 1975]

References:
[Naseem 1987] Naseem, I.; Hadi, S.M. Single-strand-specific nuclease of pea seeds: glycoprotein nature and associated nucleotidase activity (1987), Arch. Biochem. Biophys., 255, 437-445.
[Stoynov 1997] Stoynov, S.S.; Bakalova, A.T.; Dimov, S.I.; Mitkova, A.V.; Dolapchiev, L.B. Single-strand-specific DNase activity is an inherent property of the 140-kDa protein of the snake venom exonuclease (1997), FEBS Lett., 409, 151-154.
[Ando 1966] Ando, T. A nuclease specific for heat denaturated DNA isolated from a product of Aspergillus oryzae (1966), Biochim. Biophys. Acta, 114, 158-168.
[Sutton 1971] Sutton, W.D. A crude nuclease preparation suitable for use in DNA reassociation experiments (1971), Biochim. Biophys. Acta, 240, 522-531.
[Vogt 1973] Vogt, V.M. Purification and further properties of single-strand-specific nuclease from Aspergillus oryzae (1973), Eur. J. Biochem., 33, 192-200.
[Godson 1973] Godson, G.N. Action of the single-stranded DNA specific nuclease S1 on double-stranded DNA (1973), Biochim. Biophys. Acta, 308, 59-67.
[Shishido 1975] Shishido, K.; Ando, T. Action of single-strand-specific S1 endonuclease on locally altered structures in double-stranded DNA (1975), Agric. Biol. Chem., 39, 673-681.
[Wiegand 1975] Wiegand, R.C.; Godson, G.N.; Radding, C.M. Specificity of the S1 nuclease from Aspergillus oryzae (1975), J. Biol. Chem., 250, 8848-8855.
[Harada 1975] Harada, F.; Dahlberg, J.E. Specific cleavage of tRNA by nuclease S1 (1975), Nucleic Acids Res., 2, 865-871.
[Zechel 1977] Zechel, K.; Weber, K. Degradation of nucleic acids in cell lysates by S1 nuclease in the presence of 9 M urea and sodium dodecylsulfate (1977), Eur. J. Biochem., 77, 133-139.
[Vogt 1980] Vogt, V.M. Purification and properties of S1 nuclease from Aspergillus (1980), Methods Enzymol., 65, 248-255.
[Silber 1981] Silber, J.R.; Loeb, L.A. S1 nuclease does not cleave DNA at single-base mis-matches (1981), Biochim. Biophys. Acta, 656, 256-264.
[Lehman 1981] Lehman, R.I. Endonucleases specific for single-stranded polynucleotides (1981), The Enzymes, 3rd Ed. (Boyer, P. D. , ed. ), 4, 193-201.
[Oleson 1981] Oleson, A.E.; Hoganson, E.D. S1 nuclease of Aspergillus oryzae: characterization of the associated phosphomonoesterase activity (1981), Arch. Biochem. Biophys., 211, 478-484.
[Shishido 1982] Shishido, K.; Ando, T. Single-strand-specific nucleases (1982), Cold Spring Harbor Monogr. Ser., 14, 155-185.
[Shishido 1986] Shishido, K; Habuka, N. Purification of S1 nuclease to homogeneity and its chemical, physical and catalytic properties (1986), Biochim. Biophys. Acta, 884, 215-218.
[Martin 1986a] Martin, S.A.; Ullrich, R.C.; Meyer, W.L. A comparative study of nucleases exhibiting preference for single-stranded nucleic acid (1986), Biochim. Biophys. Acta, 867, 76-80.
[Reddy 1987] Reddy, L.G.; Shankar, V. Immobilization of single-strand specific nuclease (S1 nuclease) from Aspergillus oryzae (1987), Appl. Biochem. Biotechnol., 14, 231-240.
[Oleson 1980] Oleson, A.E.; Sasakuma, M. S1 nuclease of Aspergillus oryzae: a glycoprotein with an associated nucleatidase activity (1980), Arch. Biochem. Biophys., 204, 361-370.
[Ostrem 1990] Ostrem, J.A.; van Oesbree, T.R.; Marquez, R.; Barstow, L. Purification of S1 nuclease from Aspergillus oryzae by recycling isoelelctric focusing (1990), Electrophoresis, 11, 953-957.
[Butour 1990] Butour, J.L.; Mazard, A.M.; Vieussens, C.; Johnson, N.P. Kinetic studies of the hydrolysis of platinum-DNA complexes by nuclease S1 (1990), Chem. Biol. Interact., 73, 195-205.
[Gite 1992a] Gite, S.; Shankar, V. Characterization of S1 nuclease. Involvement of carboxylate groups in metal binding (1992), Eur. J. Biochem., 210, 437-441.
[Gite 1992b] Gite, S.; Reddy, G.; Shankar, V. Active-site characterization of S1 nuclease I (1992), Biochem. J., 285, 489-494.
[Demidov 1993] Demidov, V.; Frank-Kamenetskii, M.D.; Egholm, M.; Buchardt, O.; Nielson, P.E. Sequence selective double strand DNA cleavage by peptide nucleic acid (PNA)targeting using nuclease S1 (1993), Nucleic Acids Res., 21, 2103-2107.
[Gite 1993] Gite, S.; Shankar, V. Preparation, properties and application of Aspergillus oryzae S1 nuclease covalently bound to aminobutyl-Bio-Gel P-2 through its carbohydrate moiety (1993), Biotechnol. Appl. Biochem., 17, 373-382.
[Lee 1995] Lee, B.R.; Kitamoto, K.; Yamada, O.; Kumagai, C. Cloning, characterization and overproduction of nuclease S1 gene (nucs) from Aspergillus oryzae (1995), Appl. Microbiol. Biotechnol., 44, 425-431.
[Gite 1995] Gite, S.; Shankar, V. S1 nuclease: immunoaffinity purification and evidence for the proximity of cysteine 25 to the substrate binding site (1995), J. Mol. Recognit., 8, 281-289.
[Fraser 1980] Fraser, M.J. Purification and properties of Neurospora crassa endo-exonuclease, an enzyme which can be converted to a single-strand specific endonuclease (1980), Methods Enzymol., 65, 255-263.
[Tal 1975] Tal, J. The cleavage of transfer RNA by a single strand specific endonuclease from Neurospora crassa (1975), Nucleic Acids Res., 2, 1073-1082.
[Fraser 1975] Fraser, M.J.; Tjeerde, R.; Matsumoto, K. A second form of the single-strand specific endonuclease of Neurospora crassa which is associated with a double strand exonuclease (1975), Can. J. Biochem., 54, 971-980.
[Laskowski 1980] Laskowski, M. Purification and properties of the mung bean nuclease (1980), Methods Enzymol., 65, 263-276.
[Martin 1986b] Martin, S.A.; Ullrich, R.C.; Meyer, W.L. Partial purification and properties of a nuclease from Schizophyllum commune with a preference toward single-stranded nucleic acid (1986), Biochim. Biophys. Acta, 867, 67-75.
[Blank 1989] Blank, A.; McKeon, T.A. Single-strand preferring nuclease activity in wheat leaves is increased in senescence and is negatively photoregulated (1989), Proc. Natl. Acad. Sci. USA, 86, 3169-3173.
[Otto 1976] Otto, B.; Knippers, R. An endonuclease from mouse cells specific for single-stranded DNA (1976), Eur. J. Biochem., 71, 617-622.
[Tomkinson 1986] Tomkinson, A.E.; Linn, S. Purification and properties of a single strand-specific endonuclease from mouse cell mitochondria (1986), Nucleic Acids Res., 14, 9579-9583.
[Wani 1979] Wani, A.A.; Hadi, S.M. Partial purification and properties of an endonuclease from germinating pea seeds specific for single-stranded DNA (1979), Arch. Biochem. Biophys., 196, 138-146.
[Waterborg 1979] Waterborg, J.; Kuyper, C.M.A. Purification of an alkaline nuclease from Physarum polycephalum (1979), Biochim. Biophys. Acta, 571, 359.
[Wani 1981] Wani, A.A.; Hart, R.W. Pisum sativum endonuclease. Studies on substrate specificity and possible use as a biochemical tool (1981), Biochim. Biophys. Acta, 655, 396-406.
[Wang 1978] Wang, E.C.; Furth, J.J.; Rose, J.A. Purification and characterization of a DNA single strand specific endonuclease from human cells (1978), Biochemistry, 17, 544-549.
[Cobianchi 1978] Cobianchi, F.; Ciarrocchi, G.; Attolini, C.; Falaschi, A. Properties of the high-molecular-weight deoxyribonuclease of Bacillus subtilis degrading single-stranded DNA (1978), Eur. J. Biochem., 84, 533-539.
[Przykorska 1980] Przykorska, A.; Szarkowski, J.W. Single-strand-specific nuclease from the nucleoplasm of rye germ nuclei (1980), Eur. J. Biochem., 108, 285-293.
[Ikeda 1996] Ikeda, S.; Maeda, N.; Ohshima, T.; Takata, N. Identification and characterization of a mitochondrial endonuclease from yeast, Schizosaccharomyces pombe (1996), Biochem. Mol. Biol. Int., 40, 1017-1024.
[Volbeda 1991] Volbeda, A.; Lahm, A.; Sakiyama, F.; Suck, D. Crystal structure of Penicillium citrinum P1 nuclease at 2.8 A resolution (1991), EMBO J., 10, 1607-1618.
[Maekawa 1991] Maekawa, K.; Tsunasawa, S.; Dibo, G.; Sakiyama, F. Primary structure of nuclease P1 from Penicillium citrinum (1991), Eur. J. Biochem., 200, 651-661.
[Romier 1998] Romier, C.; Dominguez, R.; Lahm, A.; Dahl, O.; Suck, D. Recognition of single-stranded DNA by nuclease P1: high resolution crystal structures of complexes with substrate analogs (1998), Proteins, 32, 414-424.
[Johnson 1999] Johnson, E.P.; Mincer, T.; Schwab, H.; Burgin, A.B.; Helinski, D.R. Plasmid RK2 ParB protein: purification and nuclease properties (1999), J. Bacteriol., 181, 6010-6018.
[Guan 2004] Guan, C.; Kumar, S.; Kucera, R.; Ewel, A. Changing the enzymatic activity of T7 endonuclease by mutations at the beta-bridge site: alteration of substrate specificity profile and metal ion requirements by mutation distant from the catalytic domain (2004), Biochemistry, 43, 4313-4322.
[Hosseini 2002] Hosseini, R.; Mulligan, B.J. Application of rice (Oryza sativa L.) suspension culture in studying senescence in vitro (I). Single strand preferring nuclease activity (2002), Electron. J. Biotechnol., 5, 42-54.
[Declais 2003] Declais, A.C.; Fogg, J.M.; Freeman, A.D.J.; Coste, F.; Hadden, J.M.; Phillips, S.E.V.; Lilley, D.M.J. The complex between a four-way DNA junction and T7 endonuclease I (2003), EMBO J., 22, 1398-1409.
[Schneider 2000] Schneider, O.; Nau, R.; Michel, U. Comparative analysis of follistatin-, activin beta A- and activin beta B-mRNA steady-state levels in diverse porcine tissues by multiplex S1 nuclease analysis (2000), Eur. J. Endocrinol., 142, 537-544.
[Desai 2003] Desai, N.A.; Shankar, V. Single-strand-specific nucleases (2003), FEMS Microbiol. Rev., 26, 457-491.
[Desai 2001a] Desai, N.A.; Shankar, V. Nuclease Bh1 from Basidiobolus haptosporus: Characterization of the associated-ribonucleotide specific-3'phosphomonoesterase activity (2001), J. Biochem. Mol. Biol. Biophys., 5, 267-275.
[Rangarajan 2001] Rangarajan, E.S.; Shankar, V. Active site characterization of nuclease Rsn from Rhizopus stolonifer: Involvement of histidine in catalysis, tryptophan in substrate binding and carboxylate in metal binding (2001), J. Biochem. Mol. Biol. Biophys., 5, 309-325.
[Desai 2001b] Desai, N.A.; Shankar, V. Active site characterization of nuclease Bh1 from Basidiobolus haptosporus: involvement of lysine in substrate binding and carboxylate in catalysis (2001), J. Biochem. Mol. Biol. Biophys., 5, 327-334.
[Kar 2000] Kar, S.; Soong, L.; Colmenares, M.; Goldsmith-Pestana, K.; McMahon-Pratt, D. The immunologically protective P-4 antigen of Leishmania amastigotes. A developmentally regulated single strand-specific nuclease associated with the endoplasmic reticulum (2000), J. Biol. Chem., 275, 37789-37797.
[Declais 2001] Declais, A.C.; Hadden, J.; Phillips, S.E.V.; Lilley, D.M.J. The active site of the junction-resolving enzyme T7 endonuclease I (2001), J. Mol. Biol., 307, 1145-1158.
[Freeman 2003] Freeman, A.D.J.; Declais, A.C.; Lilley, D.M.J. Metal ion binding in the active site of the junction-resolving enzyme T7 endonuclease I in the presence and in the absence of DNA (2003), J. Mol. Biol., 333, 59-73.
[Till 2004] Till, B.J.; Burtner, C.; Comai, L.; Henikoff, S. Mismatch cleavage by single-strand specific nucleases (2004), Nucleic Acids Res., 32, 2632-2641.
[Pimkin 2006] Pimkin, M.; Miller, C.G.; Blakesley, L.; Oleykowski, C.A.; Kodali, N.S.; Yeung, A.T. Characterization of a periplasmic S1-like nuclease coded by the Mesorhizobium loti symbiosis island (2006), Biochem. Biophys. Res. Commun., 343, 77-84.
[Liu 2006] Liu, J.; Declais, A.C.; Lilley, D.M.J. Mechanistic aspects of the DNA junction-resolving enzyme T7 endonuclease I (2006), Biochemistry, 45, 3934-3942.
[Maruyama 2005] Maruyama, T.; Shinohara, T.; Ichinose, H.; Kitaoka, M.; Okamura, N.; Kamiya, N.; Goto, M. Mutation detection in DNA oligonucleotides based on a guanine quenching method coupled with enzymatic digestion of single-stranded DNA (2005), Biotechnol. Lett., 27, 1349-1354.
[Ren 2004] Ren, B.; Zhou, J.M.; Komiyama, M. Straightforward detection of SNPs in double-stranded DNA by using exonuclease III/nuclease S1/PNA system (2004), Nucleic Acids Res., 32, e42.
[Guan 2005] Guan, C.; Kumar, S. A single catalytic domain of the junction-resolving enzyme T7 endonuclease I is a non-specific nicking endonuclease (2005), Nucleic Acids Res., 33, 6225-6234.
[Bochkov 2006] Bochkov, D.V.; Khomov, V.V.; Tolstikova, T.G. Hydrolytic approach for production of deoxyribonucleoside- and ribonucleoside-5 -monophosphates and enzymatic synthesis of their polyphosphates (2006), Biochemistry (Moscow), 71, 79-83.
[Tang 2006] Tang, Y.; Feng, F.; He, F.; Wang, S.; Li, Y.; Zhu, D. Direct visualization of enzymatic cleavage and oxidative damage by hydroxyl radicals of single-stranded DNA with a cationic polythiophene derivative (2006), J. Am. Chem. Soc., 128, 14972-14976.
[Hong 2006] Hong, S.G. Effective family shuffling method using complementary DNA fragments produced by S1 nuclease (2006), J. Microbiol. Biotechnol., 16, 2004-2007.
[Sasaki 2007] Sasaki, Y.; Miyoshi, D.; Sugimoto, N. Regulation of DNA nucleases by molecular crowding (2007), Nucleic Acids Res., 35, 4086-4093.
[Balabanova 2012] Balabanova, L.; Gafurov, Y.; Pivkin, M.; Terentyeva, N.; Likhatskaya, G.; Rasskazov, V. An extracellular S1-type nuclease of marine fungus Penicillium melinii (2012), Mar. Biotechnol., 14, 87-95.
[Wang 2014] Wang, L.; Ma, K.; Zhang, Y. Label-free fluorometric detection of S1 nuclease activity by using polycytosine oligonucleotide-templated silver nanoclusters (2014), Anal. Biochem., 468, 34-38.
[Li 2014] Li, X.; Muneoka, S.; Shigi, N.; Sumaoka, J.; Komiyama, M. Clipping of predetermined fragments from the human genome by S1 nuclease-PNA combinations (2014), Chem. Commun. (Camb. ), 50, 8674-8676.
[Lesniewicz 2013] Lesniewicz, K.; Karlowski, W.M.; Pienkowska, J.R.; Krzywkowski, P.; Poreba, E. The plant S1-like nuclease family has evolved a highly diverse range of catalytic capabilities (2013), Plant Cell Physiol., 54, 1064-1078.
[Guan 2014] Guan, Z.; Liu, J.; Bai, W.; Lv, Z.; Jiang, X.; Yang, S.; Chen, A.; Lv, G. Label-free and sensitive fluorescent detection of sequence-specific single-strand DNA based on S1 nuclease cleavage effects (2014), PLoS ONE, 9, e108401.